MNXR95449: Intracellular transport (peroxisome)

Reaction: Acyl-dihydroxyacetone phosphate [side 1] = Acyl-dihydroxyacetone phosphate [side 2]
Mass and charge balanced. Transport between compartments.
Compounds:
- Acyl-dihydroxyacetone phosphate (MNXM163268; biggM:adhap_cho)

The same reaction in each source database:
- BiGG ADHAPtx_cho (Intracellular transport (peroxisome)): Acyl-dihydroxyacetone phosphate [peroxisome] = Acyl-dihydroxyacetone phosphate [cytosol]
